Tandem Reactivity of Metal−Carbon and Carbon−Silicon Bonds in Mononuclear A‐Silyl Organolithium or Organosodium Complexes Towards CO, CO2 and Heteroallenes
Tandem Reactivity of Metal−Carbon and Carbon−Silicon Bonds in Mononuclear α‐Silyl Organolithium or Organosodium Complexes Towards CO, CO2 and Heteroallenes. Xiao Yang, et al. Angew Chem Int Ed Engl. 2026 Apr 11;65(21). PMC13182206, F6

(a) Calculated reaction pathways to produce the enolates, structures 3 and 5; (b) schematic reaction pathway outlining the reaction pathway to product 4
